dorsomorphin
Tachysurus fulvidraco, Comparative Toxicogenomics Database, MeSH C516138

Dorsomorphin results in decreased expression of mRNA:
- PRKAG1, PRKAG2 (PMID 30100477)

Interactions in context:
- dorsomorphin inhibits the reaction [[Copper Sulfate results in increased abundance of Copper] which results in decreased expression of ACACA mRNA] (PMID 30100477)
- dorsomorphin inhibits the reaction [[Copper Sulfate results in increased abundance of Copper] which results in increased expression of APOAI mRNA] (PMID 30100477)
- [[Copper Sulfate results in increased abundance of Copper] which co-treated with dorsomorphin] results in increased expression of APOBA mRNA (PMID 30100477)
- [[dorsomorphin results in increased abundance of Copper] which co-treated with T0901317] results in increased expression of CD36 mRNA (PMID 30100477)
- dorsomorphin inhibits the reaction [[Copper Sulfate results in increased abundance of Copper] which results in decreased expression of FABP2 mRNA] (PMID 30100477)
- dorsomorphin inhibits the reaction [[Copper Sulfate results in increased abundance of Copper] which results in decreased expression of FASN mRNA] (PMID 30100477)
- dorsomorphin inhibits the reaction [[Copper Sulfate results in increased abundance of Copper] which results in decreased expression of G6PD mRNA] (PMID 30100477)
- dorsomorphin inhibits the reaction [[Copper Sulfate results in increased abundance of Copper] which results in increased expression of LPL mRNA] (PMID 30100477)
- dorsomorphin inhibits the reaction [[Copper Sulfate results in increased abundance of Copper] which results in increased expression of MTTP mRNA] (PMID 30100477)
- dorsomorphin inhibits the reaction [[Copper Sulfate results in increased abundance of Copper] which results in decreased expression of PGD mRNA] (PMID 30100477)
- dorsomorphin inhibits the reaction [[Copper Sulfate results in increased abundance of Copper] which results in increased expression of PRKAA2 mRNA] (PMID 30100477)
- dorsomorphin inhibits the reaction [[Copper Sulfate results in increased abundance of Copper] which results in increased expression of PRKAB1 mRNA] (PMID 30100477)
- [[Copper Sulfate results in increased abundance of Copper] which co-treated with dorsomorphin] results in decreased expression of PRKAG1 mRNA (PMID 30100477)
- dorsomorphin inhibits the reaction [[Copper Sulfate results in increased abundance of Copper] which results in increased expression of PRKAG2 mRNA] (PMID 30100477)

Effects on cell and tissue processes:
- dorsomorphin inhibits the reaction [[Copper Sulfate results in increased abundance of Copper] which results in decreased ATP biosynthetic process], in Enterocytes, Cells, Cultured (PMID 30100477)
- dorsomorphin results in increased ATP biosynthetic process, in Enterocytes, Cells, Cultured (PMID 30100477)
- dorsomorphin inhibits the reaction [[Copper Sulfate results in increased abundance of Copper] which results in decreased isocitrate dehydrogenase [NAD(P)+] activity], in Enterocytes, Cells, Cultured (PMID 30100477)
- dorsomorphin inhibits the reaction [[Copper Sulfate results in increased abundance of Copper] which results in decreased malic enzyme activity], in Enterocytes, Cells, Cultured (PMID 30100477)
- dorsomorphin inhibits the reaction [[Copper Sulfate results in increased abundance of Copper] which results in decreased triglyceride biosynthetic process], in Enterocytes, Cells, Cultured (PMID 30100477)
